Protein: SF3B1 (splicing factor 3b subunit 1)
Species: Homo sapiens
Database: PhosphoSitePlus regulatory sites
Protein type: RNA splicing; RNA-binding; Spliceosome
UniProt: O75533

Modified sites with a known effect (3):
- T244 phosphorylation: GRAKGSEtPGATPGS | function: molecular association, regulation | protein binding: NIPP-1 (induced) | PMID 12105215
- T248 phosphorylation: GSETPGAtPGSKIWD | function: molecular association, regulation | protein binding: NIPP-1 (induced) | PMID 12105215
- T313 phosphorylation: HGSGWAEtPRTDRGG | function: molecular association, regulation | process: signaling pathway regulation | protein binding: NIPP-1 (induced) | note: DYRK1A/MyD88/IRAK/NF-kB signaling | PMID 12105215; 36654851
